MNXR157394: Isomerization (C22:6), Mitochondrial

Reaction: 2,7,10,13,16,19-Docosahexenoyl Coenzyme A = 3,7,10,13,16,19-Docosahexenoyl Coenzyme A
Mass and charge balanced.
Compounds:
- 2,7,10,13,16,19-Docosahexenoyl Coenzyme A (MNXM744410; biggM:2docohexecoa), C43H62N7O17P3S, charge -4, SMILES CC/C=C/C/C=C/C/C=C/C/C=C/C/C=C/CCC/C=C/C(=O)SCCNC(=O)CCNC(=O)[C@H](O)C(C)(C)COP(=O)([O-])OP(=O)([O-])OC[C@H]1O[C@@H](N2C=NC3=C(N)N=CN=C32)[C@H](O)[C@@H]1OP(=O)([O-])[O-]
- 3,7,10,13,16,19-Docosahexenoyl Coenzyme A (MNXM744693; biggM:docosahexcoa), C43H62N7O17P3S, charge -4, SMILES CC/C=C/C/C=C/C/C=C/C/C=C/C/C=C/CC/C=C/CC(=O)SCCNC(=O)CCNC(=O)[C@H](O)C(C)(C)COP(=O)([O-])OP(=O)([O-])OC[C@H]1O[C@@H](N2C=NC3=C(N)N=CN=C32)[C@H](O)[C@@H]1OP(=O)([O-])[O-]

The same reaction in each source database:
- BiGG FAOXC226m (Isomerization (C22:6), Mitochondrial): 2,7,10,13,16,19-Docosahexenoyl Coenzyme A = 3,7,10,13,16,19-Docosahexenoyl Coenzyme A
- VMH FAOXC226m: 3,7,10,13,16,19-docosahexenoylcoa => 2,7,10,13,16,19-docosahexenoylcoa
